NLGN1 (neuroligin 1)
Signalling relations curated in SPIKE. Organism: Homo sapiens.

- Interacts with: DLG4 [PMID 11937501]